Pathway figure: Retrosynthetic maps for the production in E
Paper: A retrosynthetic biology approach to metabolic pathway design for therapeutic production. Pablo Carbonell, et al. BMC Syst Biol. 2011;5:122-122. PMC3163555, Figure 6
Candidate Homo sapiens genes, from OCR of the figure and alias matching: RPS23

Caption: Retrosynthetic maps for the production in E. coli of A) penicillin G and B) cephalosporin. Compounds in gray are endogenous to the chassis organism (E. coli); enzymatic reactions are represented as circles; branching compounds, which can be produced by more than one biochemical transformation, are (S)-2,3,4,5-tetrahydropyridine-2-carboxylate, L-2-aminoadipate-6-semialdehyde; the target compound is at the bottom of the plot.
